Anaerobic pathway adapted from proposal in:

Roessner, C. A., Williams, H. J., Scott, A. I. 2005. Genetically Engineered Production of 1-Desmethylcobyrinic Acid,
1-Desmethylcobyrinic Acid a,c-Diamide, and Cobyrinic Acid a,c-Diamide in Escherichia coli Implies a Role for CbiD
in C-1 Methylation in the Anaerobic Pathway to Cobalamin. J. Biol. Chem. 280: 16748-53.

5-aminolevulinic acid
|
| HemB
|
Porphobilinogne
|
| HemC
|
Hydroxymethylbilane
|
| HemD
|
Uroporphyrinogen III
|
| S-adenosyl-methionine
|/
| CysG or CobA
|\
| S-adenosyl-homocysteine
|
Precorrin 2
|
| Co(2+)
|/
| CysG or Sirohydrochlorin cobaltochelatase (EC 4.99.1.3) (CbiK)
|\
| 2 H(+)
|
Cobalt-precorrin 2
|
| S-adenosyl-methionine
|/
| Cobalt-precorrin-2 C20-methyltransferase (EC 2.1.1.130) (CbiL)
|\
| S-adenosyl-homocysteine
|
Cobalt-precorrin 3 = Cobalt-precorrin-3b
|
| S-adenosyl-methionine
|/
| Cobalt-precorrin-3b C17-methyltransferase (CbiH)
|\
| S-adenosyl-homocysteine
|
Cobalt-precorrin 4
|
| S-adenosyl-methionine
|/
| Cobalt-precorrin-4 C11-methyltransferase (CbiF) (EC 2.1.1.133)
|\
| S-adenosyl-homocysteine
|
Cobalt-precorrin 5
|
| S-adenosyl-methionine
|/
| CbiD?
|\
| S-adenosyl-homocysteine + Acetaldehyde
|
Cobalt-precorrin 6 = Cobalt-precorrin 6x
|
| NADPH, H+
|/
| Cobalt-precorrin-6x reductase (EC 1.3.1.54) (CbiJ)
|\
| NADP+
|
Dihydro-cobalt-precorrin 6 = Cobalt-precorrin 6y
|
| 2 S-adenosyl-methionine
|/
| CbiE + CbiT (Cobalt-Precorrin 7 intermediate)
|\
| 2 S-adenosyl-homocysteine + CO2
|
Cobalt-precorrin 8 = Cobalt-precorrin 8x
|
| CbiC
|
Cobyrinic acid
|
| 2 glutamine
|/
| CbiA
|\
| 2 glutamate
|
Cob(II)yrinic acid a,c-diamide
|
| NADH + FMN
|/
| Cobalt reductase
|
Cob(I)yrinic acid a,c-diamide
|
| ATP
|/
| Cob(I)alamin adenosyltransferase (EC 2.5.1.17) (CobA or EutT or PduO)
|\
| PPPi
|
Adenosyl-cobyrinic acid a,c-diamide
|
| 4 glutamine + 4 ATP
|/
| Cobyric acid synthase (CbiP)
|\
| 4 glutamate + 4 ATP + 4 Pi
|
Adenosyl-cobyrinc acid = Adenosyl-cobyrinic acid a,b,c,d,e,g-hexamide
|
| (R)-1-amino-2-propanol O-2-phosphate (see below)
|/
| CbiB
|
Adenosyl-cobinamide phosphate
|
| GTP
|/
| CobU
|\
| PPi
|
Adenosyl-cobinamide-GDP
|
| alpha-ribozole (see below)
|/
| CobS
|\
| GMP
|
Adenosyl-cobalamin

Keller et al. [Keller, J. P., Smith, P. M., Benach, J., Christendat, D., deTitta, G. T., Hunt, J. F. 2002. The crystal
structure of MT0146/CbiT suggests that the putative precorrin-8w decarboxylase is a methyltransferase.
Structure (Camb) 10: 1475-87] suggest that CbiE methylates one site (probably C5) and CbiT methylates
the other (probably C15), and that the C15 methylation destabilizes the acetyl group, which is lost with
little or no additional enzymatic help.


Alpha-ribazole:

O'Toole, G. A., Trzebiatowski, J. R., and Escalante-Semerena, J. C. 1994. The cobC gene of
Salmonella typhimurium codes for a novel phosphatase involved in the assembly of the nucleotide
loop of cobalamin. J. Biol.0 Chem. 269: 26503-11.

5,6-dimethylbenzimidazole (DMB)
|
| Nicotinic acid mononucleotide
|/
| Nicotinate-nucleotide--dimethylbenzimidazole phosphoribosyltransferase (EC 2.4.2.21) (CobT)
|
Alpha-ribazole phosphate
|
| H2O
|/
| Alpha-ribazole-5'-phosphate phosphatase (EC 3.1.3.73) (CobC)
|\
| Pi
|
Alpha-ribazole = alpha-ribosyl-5,6-dimethylbenzimidazole



(R)-1-amino-2-propanol O-2-phosphate:

Brushaber, K. R., O'Toole, G. A., and Escalante-Semerena, J. C. 1998. CobD, a novel enzyme with
L-threonine-O-3-phosphate decarboxylase activity, is responsible for the synthesis of
(R)-1-amino-2-propanol O-2-phosphate, a proposed new intermediate in cobalamin biosynthesis
in Salmonella typhimurium LT2. J. Biol. Chem. 273: 2684-91.

L-threonine
|
| ATP
|/
| ???
|\
| PPi
|
L-threonine-O-3-phosphate
|
| L-threonine-O-3-phosphate decarboxylase (CobD)
|\
| CO2
|
(R)-1-amino-2-propanol O-2-phosphate (CbiB substrate above)

For unclear reasons, UniProt calls many instances of "L-threonine-O-3-phosphate decarboxylase"
"Cobalamin biosynthesis protein CobC" (instead of CobD). The source of the confusion is not
clear, but the function identification was in Salmonella, where the gene is CobD.

CobU = Adenosylcobinamide-phosphate guanylyltransferase (EC 2.7.7.62) was originally thought
to include Adenosylcobinamide kinase (EC 2.7.1.156) activity. The above pathway produces
the phosphorylated form already, so the kinase activity is now removed from the annocation.

These are the curators' notes on the SEED subsystem Cobalamin synthesis.